Glycan: (Gal)5 (GlcNAc)5 (LFuc)1 (Man)3
KEGG glycan G03858

## Properties
  Mass: 2477.3
  Composition: (Gal)5 (GlcNAc)5 (LFuc)1 (Man)3

## Cross-references
  CCSD
  GlyTouCan: G46432HW
  JCGGDB: JCGG-STR010513
